Candidate Homo sapiens genes, from OCR of the figure and alias matching: MMP9, PHEX, LRP1, C1D, CLDN7, EPHB2, MAPK1, MAPK3, CORD1

Caption: Pathway for barrier regulation in the perineurium (P). Pain arising in the periphery is transmitted via nociceptors (yellow, peripheral sensory neuron) to the spinal cord. Peripheral neurons are surrounded by the perineurium, which is composed of perineurial cells (orange). Perineurial application of hypertonic saline (NaCl) activates MMP9. The hemopexin domain of MMP9 binds to low-density LRP-1. Activation of LRP-1 triggers phosphorylation of ERK, which finally leads to down-regulation of claudin-1 and opening of the perineurial barrier. This allows sodium channel blockers (Nav) or opioids to pass paracellularly, bind to their receptors, and inhibit transmission of painful signals from the periphery to the spinal cord.
Paper: Transient opening of the perineurial barrier for analgesic drug delivery. Dagmar Hackel, et al. Proc Natl Acad Sci U S A. 2012 Jul 17;109(29):E2018-E2027. PMC3406837, F1
Pathway figure: Pathway for barrier regulation in the perineurium (P)
